Relations of Homo sapiens O-phosphonatoethanaminium(1-) in HumanCyc, through Pathway Commons
Pathway Commons derived these pairs by rule from the database's reactions. Any PMIDs belong to those reactions, and may not test the pair.

O-phosphonatoethanaminium(1-) is produced from sphinganine 1-phosphate(1-) [PMID 11018465, 14570870].
O-phosphonatoethanaminium(1-) is used to produce ethanolaminium(1+) [PMID 15175005].